Pleiotropic Roles of PDX-1 in the Pancreas
Pleiotropic Roles of PDX-1 in the Pancreas. Hideaki Kaneto, et al. Rev Diabet Stud. 2007 Winter;4(4):209-225. PMC2270408, F6

Oxidative stress and the subsequent activation of the JNK pathway induce nuclear translocation of Foxo1 through modification of insulin signaling in β-cells, which leads to the nucleo-cytoplasmic translocation of PDX-1 and reduction of its DNA binding activity.

Text mining of the figure suggests these Homo sapiens genes: AKT2, AKT3, MAPK8, MAPK9, PDX1, IRS1, FOXO1, AKT1, MAPK10
